Proposed working model showing the roles of PpEIN2 in the regulation of osmostress and submergence responses in P
One arrow—two targets: Dual role of ETHYLENE INSENSITIVE2-like protein in osmostress and submergence tolerance. Burcu Alptekin, et al. Plant Physiol. 2025 Sep;199(1). PMC12448193, F0

Proposed working model showing the roles of PpEIN2 in the regulation of osmostress and submergence responses in P. patens. While PpEIN2 mediates submergence signaling through the regulation of the EIN3 ortholog, it also affects the osmostress signaling pathway through the regulation of B3-Raf (ARK/PpCTR1L) and SnRK2

Automatic matches of the figure's words to Homo sapiens gene names (unchecked): SFRP4, PPM1A, PPP2CA, AXL, RNF111
